Target: PGBD4
Organism: Homo sapiens
Identifier: Q96DM1
Protein name: PiggyBac transposable element-derived protein 4

Regulation collected from pathway and interaction resources:
1. E2F4 (Transcription factor E2F4) regulates transcription of PGBD4 [HTRIdb; PMID 17531812]

Intercellular roles and location: transmembrane